Pathway: methylglyoxal degradation
Organism: Rhodopseudomonas palustris (strain BisB18)

Class: Secondary metabolite metabolism

Sub-pathway: (R)-lactate from methylglyoxal
Step 2 of 2: Hydroxyacylglutathione hydrolase, gene gloB (RPC_0508), UniProt Q21C03, EC 3.1.2.6
  an S-(2-hydroxyacyl)glutathione + H2O = a 2-hydroxy carboxylate + glutathione + H(+) [RHEA:21864]
  Cofactors: Zn(2+)
  Evidence for the pathway: by sequence model
